Regulator: tri-mu-sulfido-mu3-sulfido-triiron
Type: chemical
Organism: Homo sapiens
Identifier: CHEBI:21137

Targets:
tri-mu-sulfido-mu3-sulfido-triiron (chemical) is a component of Succinate dehydrogenase-Mitochondrial respiratory chain complex II (complex). PMID 16143825